Anthocyanin biosynthesis in Campanula medium (Canterbury bells)

Class: Pigment biosynthesis

Member: Flavonoid 3',5'-hydroxylase, gene CYP75A6, UniProt O04773, EC 1.14.14.81
  a 3',5'-unsubstituted flavanone + 2 reduced [NADPH--hemoprotein reductase] + 2 O2 => a 3',5'-dihydroxyflavanone + 2 oxidized [NADPH--hemoprotein reductase] + 2 H2O + 2 H(+) [RHEA:55448]
  a 3',5'-unsubstituted flavanone + reduced [NADPH--hemoprotein reductase] + O2 => a 3'-hydroxy,5'-unsubstituted flavanone + oxidized [NADPH--hemoprotein reductase] + H2O + H(+) [RHEA:10592]
  a 3'-hydroxy,5'-unsubstituted flavanone + reduced [NADPH--hemoprotein reductase] + O2 => a 3',5'-dihydroxyflavanone + oxidized [NADPH--hemoprotein reductase] + H2O + H(+) [RHEA:18797]
  (2S)-naringenin + 2 reduced [NADPH--hemoprotein reductase] + 2 O2 => (2S)-dihydrotricetin + 2 oxidized [NADPH--hemoprotein reductase] + 2 H2O + 2 H(+) [RHEA:61104]
  (2S)-naringenin + reduced [NADPH--hemoprotein reductase] + O2 => (S)-eriodictyol + oxidized [NADPH--hemoprotein reductase] + H2O + H(+) [RHEA:61096]
  (S)-eriodictyol + reduced [NADPH--hemoprotein reductase] + O2 => (2S)-dihydrotricetin + oxidized [NADPH--hemoprotein reductase] + H2O + H(+) [RHEA:61100]
  apigenin + reduced [NADPH--hemoprotein reductase] + O2 => luteolin + oxidized [NADPH--hemoprotein reductase] + H2O + H(+) [RHEA:79895]
  luteolin + reduced [NADPH--hemoprotein reductase] + O2 => tricetin + oxidized [NADPH--hemoprotein reductase] + H2O + H(+) [RHEA:86495]
  (2R,3R)-dihydrokaempferol + 2 reduced [NADPH--hemoprotein reductase] + 2 O2 => (2R,3R)-dihydromyricetin + 2 oxidized [NADPH--hemoprotein reductase] + 2 H2O + 2 H(+) [RHEA:61108]
  (2R,3R)-dihydrokaempferol + reduced [NADPH--hemoprotein reductase] + O2 => (2R,3R)-dihydroquercetin + oxidized [NADPH--hemoprotein reductase] + H2O + H(+) [RHEA:61112]
  (2R,3R)-dihydroquercetin + reduced [NADPH--hemoprotein reductase] + O2 => (2R,3R)-dihydromyricetin + oxidized [NADPH--hemoprotein reductase] + H2O + H(+) [RHEA:61116]
  kaempferol + 2 reduced [NADPH--hemoprotein reductase] + 2 O2 => myricetin + 2 oxidized [NADPH--hemoprotein reductase] + 2 H2O + 2 H(+) [RHEA:61120]
  kaempferol + reduced [NADPH--hemoprotein reductase] + O2 => quercetin + oxidized [NADPH--hemoprotein reductase] + H2O + H(+) [RHEA:61124]
  quercetin + reduced [NADPH--hemoprotein reductase] + O2 => myricetin + oxidized [NADPH--hemoprotein reductase] + H2O + H(+) [RHEA:61128]
  Cofactors: heme
